Acadsb (MGI:MGI:1914135)
GO-CAM causal activity model. Organism: Mus musculus.

Annotated activities:
- Acadsb acts causally upstream of or within acyl-CoA metabolic process [sequence orthology: GO_REF:0000008]
- Acadsb has short-chain fatty acyl-CoA dehydrogenase activity [sequence orthology: GO_REF:0000008]
Other statements:
- Acadsb (located in mitochondrion (part of brain)) [high throughput direct assay: PMID 14651853]
- Acadsb (located in mitochondrion (part of heart)) [high throughput direct assay: PMID 14651853]
- Acadsb (located in mitochondrion (part of liver)) [high throughput direct assay: PMID 14651853]
- Acadsb (located in mitochondrion (part of metanephros)) [high throughput direct assay: PMID 14651853]
- Acadsb (located in mitochondrion) [high throughput direct assay: PMID 18614015]